Pathway figure: Adding fuel to the fire: The lipid droplet and its associated proteins in cancer progression
Paper: Adding fuel to the fire: The lipid droplet and its associated proteins in cancer progression. Wenqin Luo, et al. Int J Biol Sci. 2022;18(16):6020-6034. PMC9682530, F1
Automatic matches of the figure's words to Mus musculus gene names (unchecked): fa, Dgat1, Tag, Dgat2, Loca1, ras

Caption: Sketch of LD dynamics determined by LD-associated proteins. LD biosynthesis is initiated with lipid accumulation between the two ER membrane leaflets. DGAT1 and DGAT2 catalyze the last step of TAG synthesis. After budding off, LDs expand through coalescence mediated by CIDEs and local TAG synthesis catalyzed by DGAT2 on their surface. A portion of ATGL is attached to the surface and triggers the first step of TAG hydrolysis, which could be impeded by perilipins on the LD surface under basal conditions. A stress-activated cAMP-PKA pathway phosphorylates perilipins and removes the block. G0S2 is another LD protein that inhibits TAG hydrolysis. Abbreviations: LD, lipid droplet; ER, endoplasmic reticulum; DGAT, diacylglycerol acyltransferase; TAG, triacylglycerol; CIDE, cell death-inducing DNA fragmentation factor alpha (DFFA)-like effector; ATGL, adipose tissue triacylglycerol lipase; cAMP, cyclic adenosine monophosphate; PKA, protein kinase A.
